Organism: Bacillus pumilus SAFR-032
Source: RegPrecise 3
Regulator type: RNA regulatory element
Size: 1 genes in 1 operons
Method: comparative genomics reconstruction; positions are relative to the first gene's start codon

Regulated operons:
- metE. Element: AATTCATAGTTTGAG... at -345 (score 113.9). Genes: metE (BPUM_1215): 5-methyltetrahydropteroyltriglutamate--homocysteine methyltransferase (EC 2.1.1.14).

Regulon: Cobalamin regulon
Biological process: Cobalamin biosynthesis
Effector: Adenosylcobalamin
Regulator family: RF00174
Regulog: Cobalamin - Bacillales
